Reaction: CO2 + Diphosphate + Nicotinate D-ribonucleotide <-> 5-Phospho-alpha-D-ribose 1-diphosphate + Pyridine-2,3-dicarboxylate (SABIO-RK)

Escherichia coli: nicotinate-nucleotide diphosphorylase (carboxylating) (EC 2.4.2.19), nadC (P30011). Source: The sequencing expression, purification, and steady-state kinetic analysis of quinolinate phosphoribosyl transferase from Escherichia coli (PMID 8561507).
  5-Phospho-alpha-D-ribose 1-diphosphate + Pyridine-2,3-dicarboxylate => Nicotinate D-ribonucleotide + CO2 + Diphosphate; cofactor Mg2+; rate law Sequential ordered with substrate inhibition; recombinant; 25 °C; Ki(5-Phospho-alpha-D-ribose 1-diphosphate) 2.9e-05 ± 3.2e-06 M, concentration(Mg2+) 0.004 M, concentration(Pyridine-2,3-dicarboxylate) 5e-06 to 4e-05 M, Km(Pyridine-2,3-dicarboxylate) 6.4e-06 ± 1e-06 M, concentration(unknown compound) 0.0095 mg/ml, Km(5-Phospho-alpha-D-ribose 1-diphosphate) 1.56e-05 ± 2.3e-06 M, Ki(Pyridine-2,3-dicarboxylate) 1.19e-05 ± 1.4e-06 M, concentration(5-Phospho-alpha-D-ribose 1-diphosphate) 1e-05 to 8e-05 M, Vmax 1.6e-05 ± 1.167e-06 mol s^-1 g^-1
  5-Phospho-alpha-D-ribose 1-diphosphate + Pyridine-2,3-dicarboxylate => Diphosphate + Nicotinate D-ribonucleotide + CO2; cofactor Mg2+; rate law Noncompetitive product inhibition; recombinant; 25 °C; concentration(Diphosphate) 0.001 to 0.005 M, concentration(Pyridine-2,3-dicarboxylate) 5e-06 to 4e-05 M, concentration(Mg2+) 0.004 M, Ki(Diphosphate) 0.0022 ± 0.00018 M, concentration(5-Phospho-alpha-D-ribose 1-diphosphate) 4e-05 M, concentration(unknown compound) 0.0095 mg/ml
  5-Phospho-alpha-D-ribose 1-diphosphate + Pyridine-2,3-dicarboxylate => CO2 + Nicotinate D-ribonucleotide + Diphosphate; cofactor Mg2+; rate law Noncompetitive product inhibition; recombinant; 25 °C; concentration(unknown compound) 0.0095 mg/ml, concentration(Mg2+) 0.004 M, Ki(Diphosphate) 0.00052 ± 2.4e-05 M, concentration(5-Phospho-alpha-D-ribose 1-diphosphate) 1e-05 to 8e-05 M, concentration(Diphosphate) 0.0004 to 0.002 M, concentration(Pyridine-2,3-dicarboxylate) 8e-05 M
  5-Phospho-alpha-D-ribose 1-diphosphate + Pyridine-2,3-dicarboxylate => Nicotinate D-ribonucleotide + Diphosphate + CO2; cofactor Mg2+; rate law Competitive product inhibition; recombinant; 25 °C; concentration(Pyridine-2,3-dicarboxylate) 8e-05 M, concentration(Mg2+) 0.004 M, concentration(Nicotinate D-ribonucleotide) 1e-05 to 6e-05 M, Ki(Nicotinate D-ribonucleotide) 2.68e-05 ± 4.7e-06 M, concentration(unknown compound) 0.0095 mg/ml, concentration(5-Phospho-alpha-D-ribose 1-diphosphate) 1e-05 to 8e-05 M
  Pyridine-2,3-dicarboxylate + 5-Phospho-alpha-D-ribose 1-diphosphate => CO2 + Nicotinate D-ribonucleotide + Diphosphate; inhibited by Phthalate; cofactor Mg2+; rate law Competitive dead-end inhibition; recombinant; 25 °C; concentration(5-Phospho-alpha-D-ribose 1-diphosphate) 8e-05 M, concentration(unknown compound) 0.0095 mg/ml, concentration(Pyridine-2,3-dicarboxylate) 5e-06 to 4e-05 M, concentration(Phthalate) 1e-05 to 4e-05 M, concentration(Mg2+) 0.004 M, Ki(Phthalate) 6.2e-06 ± 8e-07 M
  Pyridine-2,3-dicarboxylate + 5-Phospho-alpha-D-ribose 1-diphosphate => CO2 + Diphosphate + Nicotinate D-ribonucleotide; inhibited by Fructose 1,6-bisphosphate; cofactor Mg2+; rate law Noncompetitive dead-end inhibition; recombinant; 25 °C; concentration(Fructose 1,6-bisphosphate) 0.005 to 0.03 M, concentration(unknown compound) 0.0095 mg/ml, concentration(Mg2+) 0.004 M, concentration(Pyridine-2,3-dicarboxylate) 5e-06 to 4e-05 M, Ki(Fructose 1,6-bisphosphate) 0.0109 ± 0.00111 M, concentration(5-Phospho-alpha-D-ribose 1-diphosphate) 8e-05 M
  5-Phospho-alpha-D-ribose 1-diphosphate + Pyridine-2,3-dicarboxylate => Nicotinate D-ribonucleotide + CO2 + Diphosphate; inhibited by Phthalate; cofactor Mg2+; rate law Uncompetitive dead-end inhibition; recombinant; 25 °C; concentration(Mg2+) 0.004 M, Ki(Phthalate) 2.15e-05 ± 1.46e-06 M, concentration(Pyridine-2,3-dicarboxylate) 4e-05 M, concentration(Phthalate) 1e-05 to 4e-05 M, concentration(unknown compound) 0.0095 mg/ml, concentration(5-Phospho-alpha-D-ribose 1-diphosphate) 1e-05 to 8e-05 M
  5-Phospho-alpha-D-ribose 1-diphosphate + Pyridine-2,3-dicarboxylate => CO2 + Nicotinate D-ribonucleotide + Diphosphate; inhibited by Fructose 1,6-bisphosphate; cofactor Mg2+; rate law Competitive dead-end inhibition; recombinant; 25 °C; concentration(Fructose 1,6-bisphosphate) 0.005 to 0.03 M, concentration(5-Phospho-alpha-D-ribose 1-diphosphate) 1e-05 to 8e-05 M, concentration(unknown compound) 0.0095 mg/ml, Ki(Fructose 1,6-bisphosphate) 0.00353 ± 0.00059 M, concentration(Pyridine-2,3-dicarboxylate) 4e-05 M, concentration(Mg2+) 0.004 M
Ricinus communis: nicotinate-nucleotide diphosphorylase (carboxylating) (EC 2.4.2.19), B9SJ40. Source: Quinolinic acid phosphoribosyltransferase from castor bean endosperm. I. Purification and characterization (PMID 4422841).
  Pyridine-2,3-dicarboxylate + 5-Phospho-alpha-D-ribose 1-diphosphate => CO2 + Diphosphate + Nicotinate D-ribonucleotide; tissue endosperm; rate law Substituted-enzyme mechanism; pH 7, 30 °C; concentration(5-Phospho-alpha-D-ribose 1-diphosphate) 1.25e-05 to 5e-05 M, Vmax 1.183e-10 mol/s, Km(5-Phospho-alpha-D-ribose 1-diphosphate) 4.5e-05 M, concentration(Pyridine-2,3-dicarboxylate) 6.25e-06 to 2.5e-05 M, Km(Pyridine-2,3-dicarboxylate) 1.2e-05 M
  5-Phospho-alpha-D-ribose 1-diphosphate + Pyridine-2,3-dicarboxylate => CO2 + Nicotinate D-ribonucleotide + Diphosphate; tissue endosperm; inhibited by 2-Hydroxynicotinate